Active site of PurC
Structural Biology of the Purine Biosynthetic Pathway. Yang Zhang, et al. Cell Mol Life Sci. ;65(23):3699-3724. PMC2596281, F15

Active site of PurC. Schematic diagram of the active site residues associated with ADP and CAIR. Dashed lines represent hydrogen bonds.
